KPNA2: innate immunity interactions
Curated in InnateDB. Organism: Homo sapiens.

AICDA physically associates with KPNA2 (physical association). pull down, B cell, Burkitt lymphoma cell line, PMID 19412186
JUN physically associates with KPNA2 (physical association). pull down, epithelial cell, embryonic kidney cell line, PMID 21988832
KPNA2 physically associates with GATA3 (physical association). anti bait coimmunoprecipitation, lymphocyte, T-lymphocyte cell line, PMID 19080345